Data on one enzyme class from the literature (BRENDA) (part 2 of 2)

Wang, Z.; Hsieh, P.H.; Xu, Y.; Thieker, D.; Chai, E.J.E.; Xie, S.; Cooley, B.; Woods, R.J.; Chi, L.; Liu, J. Synthesis of 3-O-sulfated oligosaccharides to understand the relationship between structures and functions of heparan sulfate (2017), J. Am. Chem. Soc., 139, 5249-5256 .
Organisms: Homo sapiens
Substrates and products: usage of a chemoenzymatic synthetic approach to synthesize six 3-O-sulfated oligosaccharides, including three hexasaccharides and three octasaccharides. The synthesis is achieved by rearranging the enzymatic modification sequence to accommodate the substrate specificity of 3-O-sulfotransferase 3, analysis of the impact of 3-O-sulfation on the conformation of the pyranose ring of 2-O-sulfated iduronic acid using NMR spectroscopy, and on the correlation between ring conformation and anticoagulant activity. An octasaccharide interacts with antithrombin and displays anti factor Xa activity. The two 3-O-sulfotransferase (3-OST) isoforms, 3-OST-1 (EC 2.8.2.23) and 3-OST-3, are employed to install the GlcNS3S6S residue into different saccharide sequences. The 3-OST-1 enzyme introduces a sulfation to form a GlcNS3S6S residue that is linked to a GlcA residue at the nonreducing end, forming the disaccharide unit of -GlcAGlcNS3S6S-, whereas the 3-OST-3 enzyme introduces a sulfation to form a GlcNS3S residue that is linked to an IdoA2S residue at the nonreducing end, forming the disaccharide unit of -IdoA2S-GlcNS3S-. Structural and conformational analysis of oligosaccharides, overview
Function: metabolism (the sulfation at the 3-OH position of glucosamine is an important modification in forming structural domains for heparan sulfate to enable its biological functions. Seven 3-O-sulfotransferase isoforms in the human genome are involved in the biosynthesis of 3-O-sulfated heparan sulfate)
Application: pharmacology (use of a chemoenzymatic synthetic approach to synthesize six 3-O-sulfated oligosaccharides, including three hexasaccharides and three octasaccharides. The synthesis is achieved by rearranging the enzymatic modification sequence to accommodate the substrate specificity of 3-O-sulfotransferase 3, analysis of the impact of 3-O-sulfation on the conformation of the pyranose ring of 2-O-sulfated iduronic acid using NMR spectroscopy, and on the correlation between ring conformation and anticoagulant activity. An octasaccharide interacts with antithrombin and displays anti factor Xa activity. The octasaccharide displays a faster clearance rate than fondaparinux, an FDA-approved pentasaccharide drug, in a rat model, making this octasaccharide a potential short-acting anticoagulant drug candidate that could reduce bleeding risk. The presence of the -GlcNS3S6S-IdoA2S- disaccharide unit is required for anticoagulant activity); synthesis (use of a chemoenzymatic synthetic approach to synthesize six 3-O-sulfated oligosaccharides, including three hexasaccharides and three octasaccharides. The synthesis is achieved by rearranging the enzymatic modification sequence to accommodate the substrate specificity of 3-O-sulfotransferase 3, analysis of the impact of 3-O-sulfation on the conformation of the pyranose ring of 2-O-sulfated iduronic acid using NMR spectroscopy, and on the correlation between ring conformation and anticoagulant activity. An octasaccharide interacts with antithrombin and displays anti factor Xa activity. The octasaccharide displays a faster clearance rate than fondaparinux, an FDA-approved pentasaccharide drug, in a rat model, making this octasaccharide a potential short-acting anticoagulant drug candidate that could reduce bleeding risk)

Weiss, R.J.; Spahn, P.N.; Toledo, A.G.; Chiang, A.W.T.; Kellman, B.P.; Li, J.; Benner, C.; Glass, C.K.; Gordts, P.L.S.M.; Lewis, N.E.; Esko, J.D. ZNF263 is a transcriptional regulator of heparin and heparan sulfate biosynthesis (2020), Proc. Natl. Acad. Sci. USA, 117, 9311-9317 .
Organisms: Homo sapiens
Natural substrates and products: 3'-phosphoadenylyl sulfate + [heparan sulfate]-glucosamine -> adenosine 3',5'-bisphosphate + [heparan sulfate]-glucosamine 3-sulfate
Function: malfunction (enhanced 3-O-sulfation increases binding to antithrombin, which enhances Factor Xa inhibition, and binding of neuropilin-1); metabolism (ZNF263, a C2H2 zinc finger protein, is a negative transcriptional regulator of heparin and heparan sulfate biosynthesis, which shows distinctively low expression in mast cells compared with other (non-heparin-producing) immune cells. ZNF263 is a transcriptional repressor, and its inactivation or silencing enhances mRNA expression of HS3ST1 (EC 2.8.2.23) and HS3ST3A1, enzymes involved in the formation of binding sites for antithrombin and neuropilin-1 (NRP1) and glycoprotein D of herpes simplex virus, respectively. Heparan sulfate (HS) biosynthetic genes exhibit the ZNF263 consensus motif)
Expression: down-regulated (ZNF263 is a transcriptional regulator of heparin and heparan sulfate biosynthesis. CRISPR-mediated targeting and siRNA knockdown of ZNF263 in mammalian cell lines and human primary cells leads to dramatically increased expression levels of HS3ST1. LC-MS analysis of lyase-resistant 3-O-sulfated tetrasaccharides derived from ZNF263-/- cells)
Localisation: intracellular
Source tissue: connective tissue; HeLa cell; mast cell (high expression level of HS3ST1 and low expression level of ZNF263)
Cloning: gene HS3ST3A1, expression and promoter sequence analysis

Enzyme: EC 2.8.2.30: [heparan sulfate]-glucosamine 3-sulfotransferase 3.
Wang 2017, Protein: HS3ST3A1 (Q9Y663)
Wang 2017, Names used: 3-OST-3
Weiss 2020, Protein: HS3ST3A1 (Q9Y663)
Weiss 2020, Names used: 3O-sulfotransferase; glucosaminyl 3-O-sulfotransferase; HS3ST; HS3ST3A1